ELOVL2
Organism: Homo sapiens
Identifier: Q9NXB9
Protein name: Very long chain fatty acid elongase 2

Regulation collected from pathway and interaction resources:
1. AR (Androgen receptor) regulates transcription of ELOVL2 [HTRIdb; PMID 20610535]
2. E2F4 (Transcription factor E2F4) regulates transcription of ELOVL2 [HTRIdb; PMID 17531812]
3. ESR1 (Estrogen receptor) regulates transcription of ELOVL2 [HTRIdb; PMID 18414489]

Intercellular roles and location: intracellular, transmembrane